Reaction: NAD+ + 3-Hydroxypimeloyl-CoA <-> NADH + H+ + 3-Oxopimeloyl-CoA (SABIO-RK)
Pathways: Benzoate degradation; Metabolic pathways; Microbial metabolism in diverse environments
KEGG Reaction: R05305